NAGA, N-acetylgalactosaminidase, alpha- (Homo sapiens)

Lipid-related gene in the LIPID MAPS Proteome Database (LMP002748). Gene ID 4668. UniProt P17050.

Synonyms: D22S674; GALB
Map Location: 22q11
EC Number: 3.2.1.49
Summary: NAGA encodes the lysosomal enzyme alpha-N-acetylgalactosaminidase, which cleaves alpha-N-acetylgalactosaminyl moieties from glycoconjugates. Mutations in NAGA have been identified as the cause of Schindler disease types I and II (type II also known as Kanzaki disease). [provided by RefSeq, Jul 2008]
Catalytic Activity: Cleavage of non-reducing alpha-(1->3)-N- acetylgalactosamine residues from human blood group A and AB mucin glycoproteins, Forssman hapten and blood group A lacto series glycolipids.
Disease: Kanzaki disease (KANZD) [MIM
Disease: Schindler disease (SCHIND) [MIM
Function: Removes terminal alpha-N-acetylgalactosamine residues from glycolipids and glycopeptides. Required for the breakdown of glycolipids.
Similarity: Belongs to the glycosyl hydrolase 27 family.
Subcellular Location: Lysosome.
Subunit: Homodimer.
KEGG pathways: Glycosphingolipid biosynthesis - globo series; Lysosome
GO function: alpha-galactosidase activity (IBA); alpha-N-acetylgalactosaminidase activity (IDA); protein homodimerization activity (IPI)
GO process: carbohydrate catabolic process (IDA); glycolipid catabolic process (IMP); glycoside catabolic process (IBA); glycosylceramide catabolic process (IBA); oligosaccharide metabolic process (IBA)
GO component: cytoplasm (IBA); extracellular vesicular exosome (IDA); lysosome (IEA)
Domains: Aldolase-type TIM barrel; Glycoside hydrolase superfamily; Glycoside hydrolase, clan GH-D; Glycoside hydrolase, family 27; Glycosyl hydrolase, family 13, all-beta